# CylL-L protein
KEGG ortholog K20383
Symbol: cylLL

## Pathways
* Quorum sensing (map02024)

## References
* Gilmore MS et al. Genetic structure of the Enterococcus faecalis plasmid pAD1-encoded cytolytic toxin system and its relationship to lantibiotic determinants. J Bacteriol 176:7335-44 (1994) PMID:7961506
